Automatic matches of the figure's words to Homo sapiens gene names (unchecked): DESI1, SLC35G1, DEFA1, MARS1, MROS, SAMD11, MRS2, PANX1

Caption: Flowchart of the study. In this study, serum samples from patients suffering from aneurysmal subarachnoid hemorrhage, ischemic stroke, and traumatic brain injury were collected at two timepoints post-insult and profiled using the Orbitrap™ platform, capable of identifying 462 metabolites. The importance of these metabolites in predicting patient outcomes was assessed using partial least squares discriminant analysis and t-tests on both early and late samples. The significance of individual metabolites in differentiating outcomes was visualized and further scrutinized with machine learning methodologies. The linear support vector machine algorithm was applied to pinpoint pivotal metabolic features, with performance validated through cross-validation. Potential biomarkers were then evaluated using receiver operating characteristic with LASSO and linear discriminant analysis. Enrichment and pathway analyses were performed to understand pathobiological associations with recovery
Paper: Shared metabolomic signatures for prognostic precision across brain injuries. Santtu Hellström, et al. Brain Spine. 2025;5(NA). PMC12682153, F1
Pathway figure: Flowchart of the study
